Diethylstilbestrol
Oryctolagus cuniculus, Comparative Toxicogenomics Database, MeSH D004054

Effects on cell and tissue processes:
- Diethylstilbestrol results in decreased manganese ion transmembrane transport, in Reticulocytes, Cells, Cultured (PMID 8735697)
- Diethylstilbestrol results in decreased manganese ion transmembrane transport, in Erythrocytes, Cells, Cultured (PMID 8735697)
- Diethylstilbestrol inhibits the reaction [Adenosine Triphosphate results in increased proton transmembrane transport], in Kidney (PMID 2461097)
